TRPV3 (Homo sapiens): relations recorded in PhosphoSitePlus

TRPV3 has its phosphorylation controlled by MAPK3 [PMID 29084846].